Organism: Homo sapiens

Regulation collected from pathway and interaction resources:
1. SP1 (Transcription factor Sp1) induces transcription of [this gene product] [DoRothEA-A, HTRI, HTRIdb, TRRUST, DoRothEA confidence A; PMID 12088866]
2. SP3 (Transcription factor Sp3) induces transcription of [this gene product] [HTRI, HTRIdb, DoRothEA confidence D; PMID 12088866]

Intercellular roles and location: ecm, extracellular, intracellular, ligand, secreted, transmembrane, transmembrane predicted

Target: HPR
Identifier: P00739
Protein name: Haptoglobin-related protein